MNXR96655: Cyclopropane fatty acid synthase (Phosphatidylglycerol, n-C18:0)

Reaction: 2 S-adenosyl-L-homocysteine + 2 H(+) + Cyclopropane phosphatidylglycerol (dioctadec-11,12-cyclo-anoyl, n-C18:0 cyclo) = 2 S-adenosyl-L-methionine + Phosphatidylglycerol (dioctadec-11-enoyl, n-C18:1)
Mass and charge balanced.
Compounds:
- S-adenosyl-L-homocysteine (MNXM1102167; chebi:57856), C14H20N6O5S, charge 0, SMILES NC1=NC=NC2=C1N=CN2[C@@H]1O[C@H](CSCC[C@H]([NH3+])C(=O)[O-])[C@@H](O)[C@H]1O
- H(+) (MNXM1; mnx:PROTON), H, charge 1, SMILES [H+]
- Cyclopropane phosphatidylglycerol (dioctadec-11,12-cyclo-anoyl, n-C18:0 cyclo) (MNXM736955; biggM:cpg180), C44H82O10P, charge -1, SMILES CCCCCCC1CC1CCCCCCCCCC(=O)OCC(COP(=O)([O-])OCC(O)CO)OC(=O)CCCCCCCCCC1CC1CCCCCC
- S-adenosyl-L-methionine (MNXM1363767; chebi:59789), C15H23N6O5S, charge 1, SMILES C[S+](CC[C@H]([NH3+])C(=O)[O-])C[C@H]1O[C@@H](N2C=NC3=C2N=CN=C3N)[C@H](O)[C@@H]1O
- Phosphatidylglycerol (dioctadec-11-enoyl, n-C18:1) (MNXM731815; biggM:pg181), C42H78O10P, charge -1, SMILES CCCCCCC=CCCCCCCCCCC(=O)OCC(COP(=O)([O-])OCC(O)CO)OC(=O)CCCCCCCCCC=CCCCCCC
EC numbers: 2.1.1.79 (cyclopropane-fatty-acyl-phospholipid synthase)

The same reaction in each source database:
- BiGG CFAS180G (Cyclopropane fatty acid synthase (Phosphatidylglycerol, n-C18:0)): 2 S-Adenosyl-L-homocysteine + Cyclopropane phosphatidylglycerol (dioctadec-11,12-cyclo-anoyl, n-C18:0 cyclo) + 2 H+ = 2 S-Adenosyl-L-methionine + Phosphatidylglycerol (dioctadec-11-enoyl, n-C18:1)
